# RASA1 mutation
KEGG variant 5921v1, Homo sapiens
Type: Loss of function
Gene: RASA1  RAS p21 protein activator 1

## Variations
* mutations; OmimVar: 139150

## Networks
* MAPK signaling (nt06526)
* IgSF CAM signaling (nt06546)

## Diseases
* Basal cell carcinoma (H00039)
* Parkes Weber syndrome (H00532)
* Capillary malformation-arteriovenous malformation (H02043)

## References
* Rauen KA. Defining RASopathy. Dis Model Mech 15:274193 (2022) PMID:35103797
* Riller Q and Rieux-Laucat F. RASopathies: From germline mutations to somatic and multigenic diseases. Biomed J 44:422-432 (2021) PMID:34175492
* Eerola I et al. Capillary malformation-arteriovenous malformation, a new clinical and genetic disorder caused by RASA1 mutations. Am J Hum Genet 73:1240-9 (2003) PMID:14639529
